A compound

## Properties
- Formula: C18H26N4O23P4
- Exact mass: 789.9938
- Mol weight: 790.31

## Reactions
- this compound + H2O <=> UTP + UMP (R00969, EC 3.6.1.17)

## Pathways
- Pyrimidine metabolism (map00240)
- Metabolic pathways (map01100)

Name of this compound: P1,P4-Bis(5'-uridyl) tetraphosphate
KEGG compound C06198
Also called: UppppU

## Cross-references
- PubChem: 8448
- ChEBI: 27791
- J-GLOBAL: J1.474.025B
